Reaction: Caffeoyl-CoA + Sinapyl alcohol <-> Coenzyme A + Sinapyl caffeate (SABIO-RK)

Oryza sativa: Acyltransferases (EC 2.3.1).
  Caffeoyl-CoA + Sinapyl alcohol => Sinapyl caffeate + Coenzyme A; recombinant; pH 6; Km(Caffeoyl-CoA) 7.5e-05 ± 5e-06 M, concentration(unknown compound) 0.001 mg/ml, kcat/Km(Caffeoyl-CoA) 4700 M^-1 s^-1, Vmax 7.5e-06 ± 1.5e-07 mol s^-1 g^-1, kcat 0.36 s^-1, concentration(Sinapyl alcohol) 0.001 M, concentration(Caffeoyl-CoA) 1e-05 to 0.001 M
Oryza sativa: Acyltransferases (EC 2.3.1), AT4 (Q5JNT2). Source: Identification of grass-specific enzyme that acylates monolignols with p-coumarate (PMID 22267741).
  Sinapyl alcohol + Caffeoyl-CoA => Sinapyl caffeate + Coenzyme A; recombinant; pH 6; concentration(Sinapyl alcohol) 5e-06 to 0.001 M, Vmax 8.1e-06 ± 2.44e-07 mol s^-1 g^-1, kcat 0.39 s^-1, concentration(unknown compound) 0.001 mg/ml, Km(Sinapyl alcohol) 1.5e-05 ± 2e-06 M, concentration(Caffeoyl-CoA) 0.001 M, kcat/Km(Sinapyl alcohol) 2.57e+04 M^-1 s^-1